# Inhibitor of nuclear factor kappa-B kinase subunit beta (gene IKBKB, UniProt Q95KV0, BMDBP01147)

Organism: Bos taurus
Type: enzyme
EC: 2.7.11.10, 2.7.11.1
General function: Involved in ATP binding
Specific function: Serine kinase that plays an essential role in the NF-kappa-B signaling pathway which is activated by multiple stimuli such as inflammatory cytokines, bacterial or viral products, DNA damages or other cellular stresses. Acts as part of the canonical IKK complex in the conventional pathway of NF-kappa-B activation and phosphorylates inhibitors of NF-kappa-B on 2 critical serine residues. These modifications allow polyubiquitination of the inhibitors and subsequent degradation by the proteasome. In turn, free NF-kappa-B is translocated into the nucleus and activates the transcription of hundreds of genes involved in immune response, growth control, or protection against apoptosis. In addition to the NF-kappa-B inhibitors, phosphorylates several other components of the signaling pathway including NEMO/IKBKG, NF-kappa-B subunits RELA and NFKB1, as well as IKK-related kinases TBK1 and IKBKE. IKK-related kinase phosphorylations may prevent the overproduction of inflammatory mediators since they exert a negative regulation on canonical IKKs. Phosphorylates FOXO3, mediating the TNF-dependent inactivation of this pro-apoptotic transcription factor. Also phosphorylates other substrates including NCOA3, BCL10 and IRS1. Within the nucleus, acts as an adapter protein for NFKBIA degradation in UV-induced NF-kappa-B activation.

## Reactions
NF-kappa-B inhibitor alpha => NF-kappa-B inhibitor alpha + Hydrogen phosphate

## Pathways
CD40L Signalling Pathway (SMP0120942); Intracellular Signalling Through Adenosine Receptor A2a and Adenosine (SMP0108174); Intracellular Signalling Through Adenosine Receptor A2b and Adenosine (SMP0108178); LPS and Citrate Signaling and Inflammation (SMP0120946); NF-kB Signaling Pathway (SMP0120926); Succinate Signalling During Inflammation (SMP0120886); TNF/Stress Related Signaling (SMP0100483); Toll-Like Receptor Pathway 1 (SMP0120931); Toll-Like Receptor Pathway 2 (SMP0120937)

## Associated metabolites
ADP